Sulfisomidine
Homo sapiens, Comparative Toxicogenomics Database, MeSH D013443

Sulfisomidine results in decreased activity of protein:
- PON1 (PMID 28665493)
